Organism: Burkholderia cenocepacia (strain HI2424)

Sub-pathway: riboflavin from 2-hydroxy-3-oxobutyl phosphate and 5-amino-6-(D-ribitylamino)uracil
Step 1 of 2: 6,7-dimethyl-8-ribityllumazine synthase, gene ribH (Bcen2424_0956), UniProt A0K5D2, EC 2.5.1.78
  (2S)-2-hydroxy-3-oxobutyl phosphate + 5-amino-6-(D-ribitylamino)uracil = 6,7-dimethyl-8-(1-D-ribityl)lumazine + phosphate + 2 H2O + H(+) [RHEA:26152]
  Function: Catalyzes the formation of 6,7-dimethyl-8-ribityllumazine by condensation of 5-amino-6-(D-ribitylamino)uracil with 3,4-dihydroxy-2-butanone 4-phosphate. This is the penultimate step in the biosynthesis of riboflavin.
  Evidence for the pathway: by sequence model

Pathway: riboflavin biosynthesis (cofactor biosynthesis) in Burkholderia cenocepacia (strain HI2424).
